# Noxytiolin (INN)
KEGG drug D07426
Also called: Noxythiolin; Noxyflex (TN)

[Properties]
Formula: C3H8N2OS
Exact mass: 120.0357
Mol weight: 120.18

[Efficacy]
Antiseptic, Disinfectant

[Classification]
Anatomical Therapeutic Chemical (ATC) classification > B BLOOD AND BLOOD FORMING ORGANS > B05 BLOOD SUBSTITUTES AND PERFUSION SOLUTIONS > B05C IRRIGATING SOLUTIONS > B05CA Antiinfectives > B05CA07 Noxytiolin

[Comment]
ATC code: B05CA07

[Cross-references]
CAS: 15599-39-0
PubChem: 51091759
LigandBox: D07426
NIKKAJI: J9.609A
